Possible states of impairment in the autophagy pathway in different neurodegenerative diseases and possible links to neuronal cell death
Autophagy and Neuronal Cell Death in Neurological Disorders. Ralph A. Nixon, et al. Cold Spring Harb Perspect Biol. 2012 Oct;4(10):a008839. PMC3475163, F5

Possible states of impairment in the autophagy pathway in different neurodegenerative diseases and possible links to neuronal cell death. The autophagy defect may conceivably promote neuronal cell death via two possible mechanisms: (1) impaired mitophagy resulting in accumulation of damaged mitochondria and mitochondrial membrane permeability (MMP) leading to cytochrome c release and apoptotic cell death; and (2) impaired lysosomal clearance of autophagy substrate leading to lysosomal membrane permeabilization (LMP) and cathepsin release into cytosol, thereby inducing either apoptotic or necrotic cell death. Increased autophagy induction in the face of a downstream block in the pathway may be a counterproductive response. AP, autophagosome; CMA, chaperone-mediated autophagy; Cyto c, cytochrome c; Ly, lysosome; MA, macroautophagy.
